Srsf1: innate immunity interactions
Curated in InnateDB. Organism: Mus musculus.

Complex of 291 interactors (physical association; G3bp1 rna, Mug1 rna, Sepsecs rna, Kif24 rna, Rtn3 rna, Tmem210 rna, Bpifb5 rna, Bcas1 rna, Mamld1 rna, 4933411K16Rik rna, Mfge8 rna, Tead3 rna, Cope rna, P4htm rna, Dnttip1 rna, Rab11fip2 rna, Dnajc10 rna, Src rna, Fbxo28 rna, Fstl4 rna, Mrpl15 rna, Zc3h10 rna, Mob3b rna, Mt4 rna, Bdkrb1 rna, Hmox1 rna, 6030452D12Rik rna, Ubr3 rna, Ikbke rna, Ctnna1 rna, Dcaf7 rna, Kndc1 rna, Camk1g rna, Dcaf5 rna, Hira rna, Ranbp2 rna, Kpnb1 rna, Mink1 rna, BC025446 rna, 1700019G17Rik rna, Ddx17 rna, Taar9 rna, Pgf rna, Mapk8ip2 rna, Rps2 rna, Slc25a4 rna, Chid1 rna, Slc25a1 rna, Pycrl rna, Tmprss3 rna, Gm6460 rna, Draxin rna, Tnxb rna, Fus rna, Rangap1 rna, Stk17b rna, Gtpbp6 rna, Fgfr4 rna, Miox rna, 2310061C15Rik rna, Tnrc6c rna, Nlrc5 rna, Epn1 rna, Dlst rna, Neu1 rna, Asb13 rna, Rere rna, Luc7l2 rna, Srsf1 rna, Ccnc rna, Ebf4 rna, Chd4 rna, Mknk2 rna, Hadh rna, Scarf2 rna, 2310036O22Rik rna, Acsf2 rna, Cxcr4 rna, Ddi2 rna, Mtch2 rna, Zfp692 rna, Ifngr2 rna, March6 rna, Rundc3a rna, Snhg3 rna, Kpna2 rna, Sox15 rna, BC005537 rna, Hdac10 rna, Pcsk7 rna, Npm3 rna, Pfkl rna, Gabarap rna, Serpina10 rna, Ddx51 rna, Sdk2 rna, Csnk1g2 rna, Pi4ka rna, Rnf115 rna, Sumo3 rna, Gnpat rna, Masp2 rna, Tbrg4 rna, Vamp2 rna, Sdf2l1 rna, Alg9 rna, Cth rna, Parvg rna, Tssk5 rna, Sh3rf1 rna, Zranb2 rna, Sec24c rna, Recql5 rna, Psmd6 rna, Parl rna, Rsl24d1 rna, Rnf5 rna, Mdn1 rna, Rab4b rna, Rexo1 rna, Thumpd3 rna, Atp13a2 rna, Pou2af1 rna, Timm23 rna, Chd3 rna, Tmbim6 rna, Ifrd2 rna, Srsf5 rna, Gnas rna, Smg5 rna, Hnrnpab rna, Mal rna, Pex19 rna, Srpr rna, Rnf4 rna, Olfr1163 rna, Traf2 rna, Bap1 rna, Aspa rna, Shisa5 rna, Acaca rna, Ddx50 rna, Olfr684 rna, Rbx1 rna, Coq6 rna, Dtnb rna, Eif4g1 rna, Morc2a rna, Opn5 rna, Anapc2 rna, Lrrc33 rna, Rabggtb rna, Pdia6 rna, Tcf3 rna, Glt8d1 rna, Wdr61 rna, Inhbb rna, Adnp2 rna, Ilf3 rna, Ubp1 rna, Ranbp3 rna, R3hdm1 rna, Mcm7 rna, Xrn2 rna, Hiat1 rna, Mcm4 rna, Pa2g4 rna, P2rx4 rna, Dand5 rna, Slc29a1 rna, Elovl1 rna, Ccna2 rna, Rbm38 rna, Dtymk rna, Appbp2 rna, ORF61 rna, Mef2d rna, Mkrn1 rna, Tkt rna, Ddx49 rna, Dgkz rna, Amy1 rna, Nat10 rna, Ankzf1 rna, Cabin1 rna, Ptp4a2 rna, Lactb2 rna, Pml rna, Imp3 rna, Polr2d rna, Bst2 rna, Emd rna, 2010204K13Rik rna, D4Wsu53e rna, Lrrc71 rna, Rcl1 rna, Arhgap23 rna, Ahcy rna, Bhlhe40 rna, Cyb5r1 rna, Bag3 rna, Ivns1abp rna, Lphn1 rna, Ak2 rna, Spcs3 rna, Tug1 rna, Nedd8 rna, B4galt1 rna, Pitpnm2 rna, 2410001C21Rik rna, Actc1 rna, Rasal1 rna, Rnf123 rna, TDPOZ1 rna, 1300001I01Rik rna, Xrcc6bp1 rna, Rer1 rna, Cyb5b rna, Pcnp rna, Stmn1 rna, Nup62 rna, Gna11 rna, Ncapd2 rna, Dpp7 rna, Vipas39 rna, Arfgap1 rna, Cd72 rna, Mll2 rna, Klhdc2 rna, Mll3 rna, Rmnd1 rna, 2810008D09Rik rna, Wdr77 rna, Slc35c2 rna, Tlk2 rna, Pdcd6 rna, Irf3 rna, Rgl2 rna, Rrnad1 rna, Clk1 rna, BC005624 rna, Zcchc17 rna, Fermt3 rna, Dync1li1 rna, Ing4 rna, Ace rna, Mettl22 rna, Tef rna, Dnaja3 rna, Pafah1b3 rna, Pdcd11 rna, Atp2a1 rna, Sall1 rna, Ctsa rna, Atg4d rna, Rbm6 rna, Slc25a12 rna, Psmb7 rna, Dctn2 rna, Ino80 rna, Chtop rna, Fbxl3 rna, Bmi1 rna, Csnk1d rna, Arl1 rna, Clcn4-2 rna, Tuba3a rna, Oxct1 rna, Trim25 rna, Tbc1d23 rna, Pnp rna, Mbtd1 rna, Trim11 rna, Akt3 rna, Kif1c rna, Prpsap1 rna, Smap2 rna, Larp1 rna, Olfr456 rna, Supt4h1 rna, Spata2 rna, Uhrf1bp1l rna, Sae1 rna). rna immunoprecipitation, B cell, spleen, PMID 23553835